LDOC1: innate immunity interactions
Curated in InnateDB. Organism: Homo sapiens.

- AES interacts with LDOC1 (physical association). two hybrid, PMID 25416956
- ATF4 interacts with LDOC1 (physical association). two hybrid, PMID 25416956
- BARD1 interacts with LDOC1 (physical association). two hybrid, PMID 25416956
- CEBPE interacts with LDOC1 (physical association). two hybrid, PMID 15588942
- EGR1 interacts with LDOC1 (physical association; LDOC1 dna). chromatin immunoprecipitation assay, prostate cancer cell line, PMID 19032775
- LDOC1 interacts with ABLIM1 (physical association). pull down, T cell, embryonic kidney cell line, PMID 16189514; affinity chromatography technology, PMID 16189514